3-chlorocatechol degradation in Pseudomonas sp. (strain P51)

Class: Aromatic compound metabolism

Member: Chlorocatechol 1,2-dioxygenase, gene tcbC, UniProt P27098, EC 1.13.11.-
  3-chlorocatechol + O2 = (2E,4Z)-2-chloromuconate + 2 H(+) [RHEA:48568] PMID:2013566
  3,4-dichlorocatechol + O2 = (2Z,4Z)-2,3-dichloromuconate + 2 H(+) [RHEA:48980] PMID:2013566
  3,5-dichlorocatechol + O2 = (2E,4E)-2,4-dichloromuconate + 2 H(+) [RHEA:48572] PMID:2013566
  3,6-dichlorocatechol + O2 = (2E,4E)-2,5-dichloromuconate + H(+) [RHEA:35055] PMID:2013566
  3,4,6-trichlorocatechol + O2 = (2Z,4E)-2,3,5-trichloromuconate + H(+) [RHEA:51880] PMID:2013566
  Cofactors: Fe(3+)
  Evidence for the pathway: curator inference (PMID:2013566)
Member: Chloromuconate cycloisomerase, gene tcbD, UniProt P27099, EC 5.5.1.7
  2-[(2R)-2-chloro-2,5-dihydro-5-oxofuryl]acetate = 3-chloro-cis,cis-muconate + H(+) [RHEA:11032]
  Cofactors: Mn(2+)
Member: Carboxymethylenebutenolidase, gene tcbE, UniProt P27100, EC 3.1.1.45
  2-(5-oxo-2,5-dihydrofuran-2-ylidene)acetate + H2O = 4-oxohex-2-enedioate + H(+) [RHEA:12372]
Member: Maleylacetate reductase, gene tcbF, UniProt P27101, EC 1.3.1.32
  3-oxoadipate + NAD(+) = maleylacetate + NADH + H(+) [RHEA:16981]
  3-oxoadipate + NADP(+) = maleylacetate + NADPH + H(+) [RHEA:16985]
